# hsa-miR-520b

Organism: Mus musculus
Source: miRTarBase
Content: experimentally tested microRNA to target interactions; genes are those of the organism named

Weak evidence from HITS-CLIP聽, PMID 24038734 (1):
Map1b
